Pathway figure: Quantitative Metabolomics of Tissue, Perfusate, and Bile from Rat Livers Subjected to Normothermic Machine Perfusion
Paper: Quantitative Metabolomics of Tissue, Perfusate, and Bile from Rat Livers Subjected to Normothermic Machine Perfusion. Caterina Lonati, et al. Biomedicines. 2022 Mar;10(3):538. PMC8945564, F6
Automatic matches of the figure's words to Homo sapiens gene names (unchecked): PC, HEY, GAA

Caption: Simplified diagram showing the metabolomic pathways modulated during normothermic machine perfusion (NMP) and their interactions. Metabolites typed in red fonts are upregulated in the NMP groups compared to the Native group, while those typed in green fonts are downregulated. Metabolites typed in black fonts had a similar concentration across ex vivo perfused and native livers. Metabolites detected only in perfusate sample are typed in italics, those detected only in bile samples are in italics and underlined. Metabolites which were undetectable by NMR-based spectroscopy are indicated in gray fonts. Differences across experimental groups were investigated by one-way ANOVA, followed by Tukey’s post hoc test. p-values are indicated as follows: all the NMP groups vs. Native: * p < 0.05; ** p < 0.01; *** p < 0.001, **** p < 0.0001; only OxC-NMP vs. Native: § p < 0.05; §§ p < 0.01; §§§§ p < 0.0001. Black arrows indicate a direct relationship between two metabolites; black dotted arrows denote multiple enzyme reactions to convert one metabolite into another; red arrows link one specific metabolic pathway to a different pathway; orange dotted arrows indicate metabolite translocation from mitochondria to cytoplasm and vice versa. Adapted from KEGG reference pathways. Abbreviations: I, NADH dehydrogenase; II, NADH dehydrogenase; III, cytochrome C reductase; IV, cytochrome C oxidase; V, ATP synthase; 1-MNA, 1-methylnicotinamide; 3-HB, 3-hydroxybutyrate; 3-HPA, 3-hydroxyphenylacetate; α-KG, α-ketoglutarate; AcA, acetoacetate; ACAR, acetylcarnitine; ATP, Adenosine triphosphate; Ala, alanine; Asn, asparagine; Asp, aspartate; CoQ, coenzyme Q; Cyd, cytidine; CPT, cytidine-5′-triphosphate; CSE, cystathionine; CytC, cytochrome C; DMG, N,N-dimethylglycine; Etn, ethanolamine; FA, formic acid; FFA, free fatty acid; Fru-1,6-P2, fructose 1,6-bisphosphate; GAA, guanidinoacetate acid; GAG, glycosaminoglycans; GGC, γ-glutamylcysteine; Glc, glucose; Gln, glutammine; Glu, glutammate; Gly, glycine; GPC, glycerophosphocholine; GSH, reduced glutathione; GSSG, glutathione disulfide (oxidized form); Hcy, homocysteine; IMP, inosine 5′-monophosphate; Kyn, kynurenine; MG, methylguanidine; NMN, nicotinamide ribotide; o-P-choline, O-phosphocholine; o-P-Etn, o-phosphoethanolamine; OXPHOS, oxidative phosphorylation; PA, pantothenic acid; PC, phosphatidylcholine; PCr, phosphocreatine; PE, phosphatidylethanolamine; Ser, serine; Tau, taurine; TGL, triglycerides; THF, tetrahydrofolate; TMA, trimethylamine; TMAO, trimethylamine N-oxide; UDP-GlcNAc, UDP-N-acetylglucosamine; UDP-Gal, UDP-galactose; UTP, uridine-5′-triphosphate; UDP-Glc, uridine diphosphate-glucose; UDP-GalNAc, UDP-N-acetylgalactosamine.
